7,8-Dihydroneopterin 2'-phosphate
KEGG compound C20566

Properties:
Formula: C9H14N5O7P
Exact mass: 335.0631
Mol weight: 335.21

Reactions:
7,8-Dihydroneopterin 2',3'-cyclic phosphate + H2O <=> 7,8-Dihydroneopterin 2'-phosphate (R10345, EC 3.1.4.56)

Pathways:
Folate biosynthesis (map00790)
Metabolic pathways (map01100)

Cross-references:
PubChem: 172232303
